Organism: Homo sapiens
Assembly: Heterotrimer

Components:
- SCN2B (Sodium channel regulatory subunit beta-2, UniProt O60939), 1 copy
- SCN3A (Sodium channel protein type 3 subunit alpha, UniProt Q9NY46), 1 copy
- SCN3B (Sodium channel regulatory subunit beta-3, UniProt Q9NY72), 1 copy

Disease: An autosomal dominant form of epilepsy characterized by focal seizures arising from different cortical regions, including the temporal, frontal, parietal, and occipital lobes. Seizure types commonly include temporal lobe epilepsy, frontal lobe epilepsy, and nocturnal frontal lobe epilepsy. Some patients may have intellectual disability or autism spectrum disorders. Seizure onset usually occurs in the first or second decades, although later onset has been reported, and there is phenotypic variability within families. A subset of patients have structural brain abnormalities. Penetrance of the disorder is incomplete. FFEVF4 is characterized by onset of focal seizures in the first years of life. [MONDO:0054776].; A form of epileptic encephalopathy, a heterogeneous group of severe early-onset epilepsies characterized by refractory seizures, neurodevelopmental impairment, and poor prognosis. Development is normal prior to seizure onset, after which cognitive and motor delays become apparent. DEE62 is characterized by onset of seizures in the first year of life [MONDO:0033371].
Rhea reactions: RHEA:34963
Reactome: R-HSA-443632
Evidence: biological system reconstruction evidence based on paralogy evidence used in manual assertion (ECO:0005546)
References: PMID 22473783, PMID 22992729

Complex: Nav1.3 voltage-gated sodium channel complex, SCN2B-SCN3B variant
Complex Portal accession: CPX-8662

Voltage-gated sodium (Nav) channel required for the initiation and transmission of electrical impulses and carries Na+ inward across an excitable membrane. SNCA3 channels are found primarily in the central nervous system and are involved in neuronal development, hormone secretion and pain perception.

Properties: The heterotrimeric channel consists of a single pore-forming alpha subunit, a non-covalently linked beta1 or beta3 subunit, and a covalently disulfide-linked beta2 or beta4 subunit. The alpha-subunit has 24 transmembrane segments organized into four domains, each of which contains 6 segments (S1-S6). The first four segments (S1-S4) of each domain form the voltage-sensor domain, and S5, S6 and the pore-loop between them form the central pore through which Na+ ions travel down their electrochemical gradient..The intracellular ends of the four pore-lining S6 helices form an activation gate at the intracellular surface of the membrane whilst the loop connecting domains III and IV forms an inactivation gate.

Gene Ontology: voltage-gated sodium channel complex (GO:0001518); voltage-gated sodium channel activity (GO:0005248); membrane depolarization during action potential (GO:0086010)